Organism: Methanocaldococcus fervens (strain DSM 4213 / JCM 15782 / AG86) (Methanococcus fervens)

Sub-pathway: IMP from hypoxanthine
Step 1 of 1: Hypoxanthine/guanine phosphoribosyltransferase, gene hpt (Mefer_0731), UniProt C7P7L7, EC 2.4.2.8
  IMP + diphosphate = hypoxanthine + 5-phospho-alpha-D-ribose 1-diphosphate [RHEA:17973]
  GMP + diphosphate = guanine + 5-phospho-alpha-D-ribose 1-diphosphate [RHEA:25424]
  Location: Cytoplasm
  Evidence for the pathway: by sequence model

Pathway: IMP biosynthesis via salvage pathway (purine metabolism) in Methanocaldococcus fervens (strain DSM 4213 / JCM 15782 / AG86) (Methanococcus fervens).
